QorR regulon
Rhodococcus erythropolis PR4, RegPrecise 3

Biological process: Energy metabolism
Regulator family: HxlR
Regulator locus tag: RER_15410
Regulog: QorR - Nocardiaceae
Regulator type: Transcription factor
Regulation mode: repressor
Size: 2 genes in 2 operons
Method: comparative genomics reconstruction; positions are relative to the first gene's start codon

Regulated operons:
Operon qorR
  Site: GCACTTATTTTTCGTAAGTGC at -69 (score 6.7)
  qorR (RER_15410): Redox-sensing transcriptional regulator QorR, HxlR family
Operon qorB
  Site: GCACTTACGAAAAATAAGTGC at -70 (score 6.7)
  qorB (RER_15420): Quinone oxidoreductase 2, NAD(P)H dependent (EC 1.6.5.2)
